ADRB1-GOPC complex
Homo sapiens, CORUM

Beta-Adrenergic receptors (betaARs) are G protein-coupled receptors (GPCRs) that play critical roles in mediating physiological responses to the hormone epinephrine and the neurotransmitter norepinephrine. Noradrenergic stimulation of beta1-adrenergic receptor (beta1AR) in the brain potently regulates memory formation and synaptic plasticity, and stimulation of beta1AR in the heart profoundly regulates both the rate and force of cardiac contractions. Neither norepinephrine nor epinephrine can easily cross the plasma membrane; thus, beta1AR must be localized at the cell surface in order to be activated by its ligands. beta1AR specifically interacts via its carboxyl terminus with the PDZ domain of CAL, a Golgi-associated protein that is known to interact with proteins involved in the regulation of vesicular transport. The interaction of beta1AR with CAL resulted in the retention and accumulation of beta1AR in the cytoplasm (PMID: 15358775).

Functions: G protein-coupled receptor signaling pathway; memory; regulation of heart contraction; regulation of synaptic plasticity; localization within membrane; adrenergic receptor signaling pathway; negative regulation of protein localization to cell surface
Cell line: COS-7 cells
Purification: coimmunoprecipitation; gst pull down
Reference: PMID 15358775

Subunits (2):
- ADRB1 (adrenoceptor beta 1): Beta-1 adrenergic receptor
- GOPC (golgi associated PDZ and coiled-coil motif containing): Golgi-associated PDZ and coiled-coil motif-containing protein
